Equation: RNA(n+1) + phosphate = RNA(n) + a ribonucleoside 5'-diphosphate
Left side:
- RNA(n+1): POLYMER:17342; formula H2O(C5H7O6PR)n+1, charge (0)(-1)n+1; polymer of CHEBI:140395
- phosphate [hydrogenphosphate]: CHEBI:43474; formula HO4P, charge -2; SMILES O=P([O-])([O-])O
Right side:
- RNA(n): POLYMER:14527; formula H2O(C5H7O6PR)n, charge (0)(-1)n; polymer of CHEBI:140395
- a ribonucleoside 5'-diphosphate [nucleoside 5'-diphosphate(3−)]: CHEBI:57930; formula C5H8O10P2R, charge -3; SMILES *[C@@H]1O[C@H](COP(=O)([O-])OP(=O)([O-])[O-])[C@@H](O)[C@H]1O
Status: approved, chemically balanced.
General form of 1 reaction(s):
- tRNA(n+1) + phosphate = tRNA(n) + a ribonucleoside 5'-diphosphate (RHEA:10628)

- Leptospira borgpetersenii serovar Hardjo-bovis (strain L550): pnp (Q04ZJ9; by sequence model)
- Leptospira interrogans serogroup Icterohaemorrhagiae serovar Lai (strain 56601): pnp (Q8F7J8; by sequence model)
- Leptospira interrogans serogroup Icterohaemorrhagiae serovar copenhageni (strain Fiocruz L1-130): pnp (Q72NX7; by sequence model)
- Leptothrix cholodnii (strain ATCC 51168 / LMG 8142 / SP-6) (Leptothrix discophora (strain SP-6)): pnp (B1Y823; by sequence model)
- Listeria innocua serovar 6a (strain ATCC BAA-680 / CLIP 11262): pnp (Q92C23; by sequence model)
- Listeria monocytogenes serotype 4a (strain HCC23): pnp (B8DFZ6; by sequence model)
- Listeria monocytogenes serotype 4b (strain CLIP80459): pnp (C1L2N7; by sequence model)
- Listeria monocytogenes serotype 4b (strain F2365): pnp (Q71ZZ1; by sequence model)
- Listeria monocytogenes serovar 1/2a (strain ATCC BAA-679 / EGD-e): pnp (Q8Y7F1; by sequence model)
- Listeria welshimeri serovar 6b (strain ATCC 35897 / DSM 20650 / CCUG 15529 / CIP 8149 / NCTC 11857 / SLCC 5334 / V8): pnp (A0AID2; by sequence model)
- Lysinibacillus sphaericus (strain C3-41): pnp (B1HR13; by sequence model)
- Macrococcoides caseolyticum (strain JCSC5402) (Macrococcus caseolyticus): pnp (B9EBG0; by sequence model)
- Magnetococcus marinus (strain ATCC BAA-1437 / JCM 17883 / MC-1): pnp (A0LE14; by sequence model)
- Mannheimia succiniciproducens (strain KCTC 0769BP / MBEL55E): pnp (Q65VB0; by sequence model)
- Maricaulis maris (strain MCS10) (Caulobacter maris): pnp (Q0AK62; by sequence model)
- Marinobacter nauticus (strain ATCC 700491 / DSM 11845 / VT8) (Marinobacter aquaeolei): pnp (A1U5Z6; by sequence model)
- Marinomonas sp. (strain MWYL1): pnp (A6VU33; by sequence model)
- Mesorhizobium japonicum (strain LMG 29417 / CECT 9101 / MAFF 303099) (Mesorhizobium loti (strain MAFF 303099)): pnp (Q98BI3; by sequence model)
- Methylacidiphilum infernorum (isolate V4) (Methylokorus infernorum (strain V4)): pnp (B3DZ86; by sequence model)
- Methylibium petroleiphilum (strain ATCC BAA-1232 / LMG 22953 / PM1): pnp (A2SFM2; by sequence model)
- Methylobacillus flagellatus (strain ATCC 51484 / DSM 6875 / VKM B-1610 / KT): pnp (Q1GXD2; by sequence model)
- Methylobacterium nodulans (strain LMG 21967 / CNCM I-2342 / ORS 2060): pnp (B8IGX3; by sequence model)
- Methylobacterium radiotolerans (strain ATCC 27329 / DSM 1819 / JCM 2831 / NBRC 15690 / NCIMB 10815 / 0-1): pnp (B1LZQ1; by sequence model)
- Methylobacterium sp. (strain 4-46): pnp (B0UEX5; by sequence model)
- Methylocella silvestris (strain DSM 15510 / CIP 108128 / LMG 27833 / NCIMB 13906 / BL2): pnp (B8EP09; by sequence model)
- Methylococcus capsulatus (strain ATCC 33009 / NCIMB 11132 / Bath): pnp (Q609C6; by sequence model)
- Methylorubrum extorquens (strain CM4 / NCIMB 13688) (Methylobacterium extorquens): pnp (B7KN55; by sequence model)
- Methylorubrum extorquens (strain PA1) (Methylobacterium extorquens): pnp (A9W8P8; by sequence model)
- Methylorubrum populi (strain ATCC BAA-705 / NCIMB 13946 / BJ001) (Methylobacterium populi): pnp (B1ZGS7; by sequence model)
- Micrococcus luteus (strain ATCC 4698 / DSM 20030 / JCM 1464 / CCM 169 / CCUG 5858 / IAM 1056 / NBRC 3333 / NCIMB 9278 / NCTC 2665 / VKM Ac-2230) (Micrococcus lysodeikticus): pnp (C5C9U0; by sequence model)
- Microcystis aeruginosa (strain NIES-843 / IAM M-2473): pnp (B0JYC3; by sequence model)
- Moorella thermoacetica (strain ATCC 39073 / JCM 9320): pnp (Q2RJL9; by sequence model)
- Mus musculus (Mouse): Pnpt1 (Q8K1R3)
- Mycobacterium avium (strain 104): pnp (A0QIW5; by sequence model)
- Mycobacterium bovis (strain ATCC BAA-935 / AF2122/97): pnp (Q7TXW0; by sequence model)
- Mycobacterium bovis (strain BCG / Pasteur 1173P2): pnp (A1KMC6; by sequence model)
- Mycobacterium bovis (strain BCG / Tokyo 172 / ATCC 35737 / TMC 1019): pnp (C1AFP7; by sequence model)
- Mycobacterium leprae (strain Br4923): pnp (B8ZQJ6; by sequence model)
- Mycobacterium leprae (strain TN): pnp (Q9CCF8; by sequence model)
- Mycobacterium marinum (strain ATCC BAA-535 / M): pnp (B2HKV3; by sequence model)
- Mycobacterium sp. (strain JLS): pnp (A3PY93; by sequence model)
- Mycobacterium sp. (strain KMS): pnp (A1UET6; by sequence model)
- Mycobacterium sp. (strain MCS): pnp (Q1BA76; by sequence model)
- Mycobacterium tuberculosis (strain ATCC 25177 / H37Ra): pnp (A5U6D6; by sequence model)
- Mycobacterium tuberculosis (strain ATCC 25618 / H37Rv): pnp (P9WI57; by sequence model)
- Mycobacterium tuberculosis (strain CDC 1551 / Oshkosh): pnp (P9WI56; by sequence model)
- Mycobacterium ulcerans (strain Agy99): pnp (A0PQE7; by sequence model)
- Mycobacteroides abscessus (strain ATCC 19977 / DSM 44196 / CCUG 20993 / CIP 104536 / JCM 13569 / NCTC 13031 / TMC 1543 / L948) (Mycobacterium abscessus): pnp (B1MD62; by sequence model)
- Mycolicibacterium gilvum (strain PYR-GCK) (Mycobacterium gilvum (strain PYR-GCK)): pnp (A4TCH6; by sequence model)
- Mycolicibacterium paratuberculosis (strain ATCC BAA-968 / K-10) (Mycobacterium paratuberculosis): pnp (Q73VX0; by sequence model)
- Mycolicibacterium smegmatis (strain ATCC 700084 / mc(2)155) (Mycobacterium smegmatis): pnp (A0QVQ5; by sequence model)
- Mycolicibacterium vanbaalenii (strain DSM 7251 / JCM 13017 / BCRC 16820 / KCTC 9966 / NRRL B-24157 / PYR-1) (Mycobacterium vanbaalenii): pnp (A1T7L4; by sequence model)
- Myxococcus xanthus (strain DK1622): pnp (Q1DAM1; by sequence model)
- Natranaerobius thermophilus (strain ATCC BAA-1301 / DSM 18059 / JW/NM-WN-LF): pnp (B2A3A3; by sequence model)
- Neisseria gonorrhoeae (strain ATCC 700825 / FA 1090): pnp (Q5F9Q7; by sequence model)
- Neisseria gonorrhoeae (strain NCCP11945): pnp (B4RK29; by sequence model)
- Neisseria meningitidis serogroup A / serotype 4A (strain DSM 15465 / Z2491): pnp (A1IR09; by sequence model)
- Neisseria meningitidis serogroup B (strain ATCC BAA-335 / MC58): pnp (Q9K062; by sequence model)
- Neisseria meningitidis serogroup C (strain 053442): pnp (A9M3J0; by sequence model)
- Neisseria meningitidis serogroup C / serotype 2a (strain ATCC 700532 / DSM 15464 / FAM18): pnp (A1KT19; by sequence model)
- Nitratidesulfovibrio vulgaris (strain ATCC 29579 / DSM 644 / CCUG 34227 / NCIMB 8303 / VKM B-1760 / Hildenborough) (Desulfovibrio vulgaris): pnp (Q72ER6; by sequence model)
- Nitratidesulfovibrio vulgaris (strain DP4) (Desulfovibrio vulgaris): pnp (A1VG88; by sequence model)
- Nitratidesulfovibrio vulgaris (strain DSM 19637 / Miyazaki F) (Desulfovibrio vulgaris): pnp (B8DN07; by sequence model)
- Nitratiruptor sp. (strain SB155-2): pnp (A6Q4N2; by sequence model)
- Nitrobacter hamburgensis (strain DSM 10229 / NCIMB 13809 / X14): pnp (Q1QS60; by sequence model)
- Nitrobacter winogradskyi (strain ATCC 25391 / DSM 10237 / CIP 104748 / NCIMB 11846 / Nb-255): pnp (Q3SWP5; by sequence model)
- Nitrosococcus oceani (strain ATCC 19707 / BCRC 17464 / JCM 30415 / NCIMB 11848 / C-107): pnp (Q3J9C0; by sequence model)
- Nitrosomonas europaea (strain ATCC 19718 / CIP 103999 / KCTC 2705 / NBRC 14298): pnp (Q82XT0; by sequence model)
- Nitrosomonas eutropha (strain DSM 101675 / C91 / Nm57): pnp (Q0AE53; by sequence model)
- Nitrosospira multiformis (strain ATCC 25196 / NCIMB 11849 / C 71): pnp (Q2Y5X9; by sequence model)
- Nocardia farcinica (strain IFM 10152): pnp (Q5YSV6; by sequence model)
- Nocardioides sp. (strain ATCC BAA-499 / JS614): pnp (A1SLJ4; by sequence model)
- Nostoc punctiforme (strain ATCC 29133 / PCC 73102): pnp (B2J2V3; by sequence model)
- Nostoc sp. (strain PCC 7120 / SAG 25.82 / UTEX 2576): pnp (Q8YP11; by sequence model)
- Novosphingobium aromaticivorans (strain ATCC 700278 / DSM 12444 / CCUG 56034 / CIP 105152 / NBRC 16084 / F199): pnp (Q2G5F5; by sequence model)
- Oceanobacillus iheyensis (strain DSM 14371 / CIP 107618 / JCM 11309 / KCTC 3954 / HTE831): pnp (Q8EQT7; by sequence model)
- Oleidesulfovibrio alaskensis (strain ATCC BAA-1058 / DSM 17464 / G20) (Desulfovibrio alaskensis): pnp (Q30WI5; by sequence model)
- Onion yellows phytoplasma (strain OY-M): pnp (Q6YQX2; by sequence model)
- Opitutus terrae (strain DSM 11246 / JCM 15787 / PB90-1): pnp (B1ZS98; by sequence model)
- Orientia tsutsugamushi (strain Boryong) (Rickettsia tsutsugamushi): pnp (A5CC62; by sequence model)
- Orientia tsutsugamushi (strain Ikeda) (Rickettsia tsutsugamushi): pnp (B3CTX1; by sequence model)
- Oryza sativa subsp. japonica (Rice): PNP1 (Q69LE7); PNP2 (Q6KAI0)
- Paenarthrobacter aurescens (strain TC1): pnp (A1R525; by sequence model)
- Parabacteroides distasonis (strain ATCC 8503 / DSM 20701 / CIP 104284 / JCM 5825 / NCTC 11152): pnp (A6LFK9; by sequence model)
- Paraburkholderia phymatum (strain DSM 17167 / CIP 108236 / LMG 21445 / STM815) (Burkholderia phymatum): pnp (B2JDN2; by sequence model)
- Paraburkholderia phytofirmans (strain DSM 17436 / LMG 22146 / PsJN) (Burkholderia phytofirmans): pnp (B2T2E3; by sequence model)
- Paraburkholderia xenovorans (strain LB400): pnp (Q142H7; by sequence model)
- Paracidovorax citrulli (strain AAC00-1) (Acidovorax citrulli): pnp (A1TLL2; by sequence model)
- Paracoccus denitrificans (strain Pd 1222): pnp (A1B5P9; by sequence model)
- Parafrankia sp. (strain EAN1pec): pnp (A8L6G1; by sequence model)
- Paramagnetospirillum magneticum (strain ATCC 700264 / AMB-1) (Magnetospirillum magneticum): pnp (Q2VZQ4; by sequence model)
- Parasynechococcus marenigrum (strain WH8102): pnp (Q7U515; by sequence model)
- Parvibaculum lavamentivorans (strain DS-1 / DSM 13023 / NCIMB 13966): pnp (A7HZ97; by sequence model)
- Pasteurella multocida (strain Pm70): pnp (Q9CLU1; by sequence model)
- Pectobacterium atrosepticum (strain SCRI 1043 / ATCC BAA-672) (Erwinia carotovora subsp. atroseptica): pnp (Q6D9A1; by sequence model)
- Pectobacterium carotovorum subsp. carotovorum (strain PC1): pnp (C6DKK7; by sequence model)
- Pelagibacter ubique (strain HTCC1062): pnp (Q4FNM6; by sequence model)
- Pelobacter propionicus (strain DSM 2379 / NBRC 103807 / OttBd1): pnp (A1AMM6; by sequence model)
- Pelodictyon phaeoclathratiforme (strain DSM 5477 / BU-1): pnp (B4SDX4; by sequence model)
- Pelotomaculum thermopropionicum (strain DSM 13744 / JCM 10971 / SI): pnp (A5D2S6; by sequence model)
- Persephonella marina (strain DSM 14350 / EX-H1): pnp (C0QTM3; by sequence model)
- Petrotoga mobilis (strain DSM 10674 / SJ95): pnp (A9BH73; by sequence model)
- Phenylobacterium zucineum (strain HLK1): pnp (B4RC48; by sequence model)
- Phocaeicola vulgatus (strain ATCC 8482 / DSM 1447 / JCM 5826 / CCUG 4940 / NBRC 14291 / NCTC 11154) (Bacteroides vulgatus): pnp (A6L0A5; by sequence model)
- Photobacterium profundum (strain SS9): pnp (Q6LUI8; by sequence model)
- Photorhabdus laumondii subsp. laumondii (strain DSM 15139 / CIP 105565 / TT01) (Photorhabdus luminescens subsp. laumondii): pnp (Q7MYZ0; by sequence model)
- Photorhabdus luminescens (Xenorhabdus luminescens): pnp (P41121; by sequence model)
- Phytoplasma australiense: pnp (B1VAN5; by sequence model)
- Phytoplasma mali (strain AT): pnp (B3QZG1; by sequence model)
- Picosynechococcus sp. (strain ATCC 27264 / PCC 7002 / PR-6) (Agmenellum quadruplicatum): pnp (B1XJU0; by sequence model)
- Polaromonas naphthalenivorans (strain CJ2): pnp (A1VM56; by sequence model)
- Polaromonas sp. (strain JS666 / ATCC BAA-500): pnp (Q127W8; by sequence model)
- Polynucleobacter asymbioticus (strain DSM 18221 / CIP 109841 / QLW-P1DMWA-1) (Polynucleobacter necessarius subsp. asymbioticus): pnp (A4SXQ7; by sequence model)
- Polynucleobacter necessarius subsp. necessarius (strain STIR1): pnp (B1XUJ5; by sequence model)
- Pongo abelii (Sumatran orangutan) (Pongo pygmaeus abelii): PNPT1 (Q5RCW2)
- Porphyromonas gingivalis (strain ATCC 33277 / DSM 20709 / CIP 103683 / JCM 12257 / NCTC 11834 / 2561): pnp (B2RIW6; by sequence model)
- Porphyromonas gingivalis (strain ATCC BAA-308 / W83): pnp (Q7MW79; by sequence model)
- Prochlorococcus marinus (strain AS9601): pnp (A2BSA7; by sequence model)
- Prochlorococcus marinus (strain MIT 9211): pnp (A9BBJ7; by sequence model)
- Prochlorococcus marinus (strain MIT 9215): pnp (A8G5Y9; by sequence model)
- Prochlorococcus marinus (strain MIT 9301): pnp (A3PE40; by sequence model)
- Prochlorococcus marinus (strain MIT 9303): pnp (A2C794; by sequence model)
- Prochlorococcus marinus (strain MIT 9312): pnp (Q319U4; by sequence model)
- Prochlorococcus marinus (strain MIT 9313): pnp (Q7V606; by sequence model)
- Prochlorococcus marinus (strain MIT 9515): pnp (A2BXQ9; by sequence model)
- Prochlorococcus marinus (strain NATL1A): pnp (A2C412; by sequence model)
- Prochlorococcus marinus (strain NATL2A): pnp (Q46JM7; by sequence model)
- Prochlorococcus marinus (strain SARG / CCMP1375 / SS120): pnp (Q7VAZ5; by sequence model)
- Prochlorococcus marinus subsp. pastoris (strain CCMP1986 / NIES-2087 / MED4): pnp (Q7V0R5; by sequence model)
- Prosthecochloris aestuarii (strain DSM 271 / SK 413): pnp (B4S5G5; by sequence model)
- Proteus mirabilis (strain HI4320): pnp (B4F2C3; by sequence model)
- Protochlamydia amoebophila (strain UWE25): pnp (Q6MDI2; by sequence model)
- Pseudarthrobacter chlorophenolicus (strain ATCC 700700 / DSM 12829 / CIP 107037 / JCM 12360 / KCTC 9906 / NCIMB 13794 / A6) (Arthrobacter chlorophenolicus): pnp (B8HG67; by sequence model)
- Pseudoalteromonas atlantica (strain T6c / ATCC BAA-1087): pnp (Q15VD4; by sequence model)
- Pseudoalteromonas translucida (strain TAC 125): pnp (Q3IJ73; by sequence model)
- Pseudomonas aeruginosa (strain ATCC 15692 / DSM 22644 / CIP 104116 / JCM 14847 / LMG 12228 / 1C / PRS 101 / PAO1): pnp (Q9HV59; by sequence model)
- Pseudomonas aeruginosa (strain LESB58): pnp (B7V1F2; by sequence model)
- Pseudomonas aeruginosa (strain UCBPP-PA14): pnp (Q02FT2; by sequence model)
- Pseudomonas entomophila (strain DSM 28517 / CCUG 61470 / CECT 7985 / L48): pnp (Q1IF39; by sequence model)
- Pseudomonas fluorescens (strain ATCC BAA-477 / NRRL B-23932 / Pf-5): pnp (Q4KIF2; by sequence model)
- Pseudomonas fluorescens (strain Pf0-1): pnp (Q3KI80; by sequence model)
- Pseudomonas fluorescens (strain SBW25): pnp (C3K255; by sequence model)
- Pseudomonas paraeruginosa (strain DSM 24068 / PA7) (Pseudomonas aeruginosa (strain PA7)): pnp (A6VCJ6; by sequence model)
- Pseudomonas putida (Arthrobacter siderocapsulatus): pnp (O87792; by sequence model)
- Pseudomonas putida (strain ATCC 47054 / DSM 6125 / CFBP 8728 / NCIMB 11950 / KT2440): pnp (Q88DW0; by sequence model)
- Pseudomonas putida (strain ATCC 700007 / DSM 6899 / JCM 31910 / BCRC 17059 / LMG 24140 / F1): pnp (A5W983; by sequence model)
- Pseudomonas putida (strain GB-1): pnp (B0KHX3; by sequence model)
- Pseudomonas putida (strain W619): pnp (B1J2B3; by sequence model)
- Pseudomonas savastanoi pv. phaseolicola (strain 1448A / Race 6) (Pseudomonas syringae pv. phaseolicola (strain 1448A / Race 6)): pnp (Q48E81; by sequence model)
- Pseudomonas syringae pv. syringae (strain B728a): pnp (Q4ZNR6; by sequence model)
- Pseudomonas syringae pv. tomato (strain ATCC BAA-871 / DC3000): pnp (Q87WQ8; by sequence model)
- Pseudothermotoga lettingae (strain ATCC BAA-301 / DSM 14385 / NBRC 107922 / TMO) (Thermotoga lettingae): pnp (A8F725; by sequence model)
- Psychrobacter arcticus (strain DSM 17307 / VKM B-2377 / 273-4): pnp (Q4FVL0; by sequence model)
- Psychrobacter cryohalolentis (strain ATCC BAA-1226 / DSM 17306 / VKM B-2378 / K5): pnp (Q1QEN9; by sequence model)
- Psychrobacter sp. (strain PRwf-1): pnp (A5WBT2; by sequence model)
- Psychromonas ingrahamii (strain DSM 17664 / CCUG 51855 / 37): pnp (A1ST53; by sequence model)
- Ralstonia nicotianae (strain ATCC BAA-1114 / GMI1000) (Ralstonia solanacearum): pnp (Q8XXP6; by sequence model)
- Ralstonia pickettii (strain 12J): pnp (B2U7R6; by sequence model)
- Renibacterium salmoninarum (strain ATCC 33209 / DSM 20767 / JCM 11484 / NBRC 15589 / NCIMB 2235): pnp (A9WPX4; by sequence model)
- Rhizobium etli (strain ATCC 51251 / DSM 11541 / JCM 21823 / NBRC 15573 / CFN 42): pnp (Q2KE00; by sequence model)
- Rhizobium etli (strain CIAT 652): pnp (B3PXD7; by sequence model)
- Rhizobium johnstonii (strain DSM 114642 / LMG 32736 / 3841) (Rhizobium leguminosarum bv. viciae): pnp (Q1MN44; by sequence model)
- Rhizobium leguminosarum bv. trifolii (strain WSM2304): pnp (B5ZW24; by sequence model)
- Rhizobium meliloti (strain 1021) (Ensifer meliloti) (Sinorhizobium meliloti): pnp (Q92SW0; by sequence model)
- Rhizobium rhizogenes (strain K84 / ATCC BAA-868) (Agrobacterium radiobacter): pnp (B9JGS9; by sequence model)
- Rhizorhabdus wittichii (strain DSM 6014 / CCUG 31198 / JCM 15750 / NBRC 105917 / EY 4224 / RW1) (Sphingomonas wittichii): pnp (A5VCY9; by sequence model)
- Rhodococcus erythropolis (strain PR4 / NBRC 100887): pnp (C0ZYB7; by sequence model)
- Rhodococcus jostii (strain RHA1): pnp (Q0S208; by sequence model)
- Rhodococcus opacus (strain B4): pnp (C1B324; by sequence model)
- Rhodopirellula baltica (strain DSM 10527 / NCIMB 13988 / SH1): pnp (Q7UR95; by sequence model)
- Rhodopseudomonas palustris (strain ATCC BAA-98 / CGA009): pnp (Q6NCN8; by sequence model)
- Rhodopseudomonas palustris (strain BisA53): pnp (Q07V82; by sequence model)
- Rhodopseudomonas palustris (strain BisB18): pnp (Q21C27; by sequence model)
- Rhodopseudomonas palustris (strain BisB5): pnp (Q13EM2; by sequence model)
- Rhodopseudomonas palustris (strain HaA2): pnp (Q2J2J4; by sequence model)
- Rhodopseudomonas palustris (strain TIE-1): pnp (B3QAB0; by sequence model)
- Rhodospirillum centenum (strain ATCC 51521 / SW): pnp (B6IVG3; by sequence model)
- Rhodospirillum rubrum (strain ATCC 11170 / ATH 1.1.1 / DSM 467 / LMG 4362 / NCIMB 8255 / S1): pnp (Q2RMR6; by sequence model)
- Rickettsia africae (strain ESF-5): pnp (C3PNK2; by sequence model)
- Rickettsia akari (strain Hartford): pnp (A8GNL8; by sequence model)
- Rickettsia bellii (strain OSU 85-389): pnp (A8GWV2; by sequence model)
- Rickettsia bellii (strain RML369-C): pnp (Q1RIG0; by sequence model)
- Rickettsia canadensis (strain McKiel): pnp (A8EYU2; by sequence model)
- Rickettsia conorii (strain ATCC VR-613 / Malish 7): pnp (Q92HV7; by sequence model)
- Rickettsia felis (strain ATCC VR-1525 / URRWXCal2) (Rickettsia azadi): pnp (Q4ULK1; by sequence model)
- Rickettsia massiliae (strain Mtu5): pnp (A8F1P3; by sequence model)
- Rickettsia peacockii (strain Rustic): pnp (C4K0F4; by sequence model)
- Rickettsia prowazekii (strain Madrid E): pnp (Q9ZD43; by sequence model)
- Rickettsia rickettsii (strain Iowa): pnp (B0BXR0; by sequence model)
- Rickettsia rickettsii (strain Sheila Smith): pnp (A8GS96; by sequence model)
- Rickettsia typhi (strain ATCC VR-144 / Wilmington): pnp (Q68WN1; by sequence model)
- Rippkaea orientalis (strain PCC 8801 / RF-1) (Cyanothece sp. (strain PCC 8801)): pnp (B7K339; by sequence model)
- Roseiflexus castenholzii (strain DSM 13941 / HLO8): pnp (A7NPZ1; by sequence model)
- Roseiflexus sp. (strain RS-1): pnp (A5URV5; by sequence model)
- Roseobacter denitrificans (strain ATCC 33942 / OCh 114) (Erythrobacter sp. (strain OCh 114)) (Roseobacter denitrificans): pnp (Q16CF6; by sequence model)
- Rubrobacter xylanophilus (strain DSM 9941 / JCM 11954 / NBRC 16129 / PRD-1): pnp (Q1AW48; by sequence model)
- Ruegeria pomeroyi (strain ATCC 700808 / DSM 15171 / DSS-3) (Silicibacter pomeroyi): pnp (Q5LN23; by sequence model)
- Ruegeria sp. (strain TM1040) (Silicibacter sp.): pnp (Q1GKK5; by sequence model)
- Ruminiclostridium cellulolyticum (strain ATCC 35319 / DSM 5812 / JCM 6584 / H10) (Clostridium cellulolyticum): pnp (B8I2R5; by sequence model)
- Ruthia magnifica subsp. Calyptogena magnifica: pnp (A1AWB1; by sequence model)
- Saccharophagus degradans (strain 2-40 / ATCC 43961 / DSM 17024): pnp (Q21H65; by sequence model)
- Saccharopolyspora erythraea (strain ATCC 11635 / DSM 40517 / JCM 4748 / NBRC 13426 / NCIMB 8594 / NRRL 2338): pnp (A4FM22; by sequence model)
- Salinibacter ruber (strain DSM 13855 / M31): pnp (Q2S1P1; by sequence model)
- Salinispora arenicola (strain CNS-205): pnp (A8M758; by sequence model)
- Salinispora tropica (strain ATCC BAA-916 / DSM 44818 / JCM 13857 / NBRC 105044 / CNB-440): pnp (A4X4P8; by sequence model)
- Salmonella arizonae (strain ATCC BAA-731 / CDC346-86 / RSK2980): pnp (A9MP39; by sequence model)
- Salmonella choleraesuis (strain SC-B67): pnp (Q57JI3; by sequence model)
- Salmonella enteritidis PT4 (strain P125109): pnp (B5QZV4; by sequence model)
- Salmonella gallinarum (strain 287/91 / NCTC 13346): pnp (B5REN2; by sequence model)
- Salmonella paratyphi A (strain AKU_12601): pnp (B5BGJ1; by sequence model)
- Salmonella paratyphi A (strain ATCC 9150 / SARB42): pnp (Q5PL97; by sequence model)
- Salmonella paratyphi B (strain ATCC BAA-1250 / SPB7): pnp (A9N728; by sequence model)
- Salmonella paratyphi C (strain RKS4594): pnp (C0PZ50; by sequence model)
- Salmonella typhi: pnp (Q8Z3I0; by sequence model)
- Salmonella typhimurium (strain LT2 / SGSC1412 / ATCC 700720): pnp (Q8ZLT3; by sequence model)
- Salmonella typhimurium (strain SL1344): pnp (A0A0H3NM73; by sequence model)
- Serratia proteamaculans (strain 568): pnp (A8G911; by sequence model)
- Shewanella amazonensis (strain ATCC BAA-1098 / SB2B): pnp (A1S467; by sequence model)
- Shewanella baltica (strain OS155 / ATCC BAA-1091): pnp (A3D7K1; by sequence model)
- Shewanella baltica (strain OS185): pnp (A6WRG3; by sequence model)
- Shewanella baltica (strain OS195): pnp (A9KZW6; by sequence model)
- Shewanella baltica (strain OS223): pnp (B8E6N7; by sequence model)
- Shewanella denitrificans (strain OS217 / ATCC BAA-1090 / DSM 15013): pnp (Q12QG9; by sequence model)
- Shewanella frigidimarina (strain NCIMB 400): pnp (Q086G7; by sequence model)
- Shewanella halifaxensis (strain HAW-EB4): pnp (B0TQ97; by sequence model)
- Shewanella loihica (strain ATCC BAA-1088 / PV-4): pnp (A3QGU0; by sequence model)
- Shewanella oneidensis (strain ATCC 700550 / JCM 31522 / CIP 106686 / LMG 19005 / NCIMB 14063 / MR-1): pnp (Q8EHL1; by sequence model)
- Shewanella pealeana (strain ATCC 700345 / ANG-SQ1): pnp (A8H735; by sequence model)
- Shewanella piezotolerans (strain WP3 / JCM 13877): pnp (B8CKH8; by sequence model)
- Shewanella putrefaciens (strain CN-32 / ATCC BAA-453): pnp (A4Y9B5; by sequence model)
- Shewanella sediminis (strain HAW-EB3): pnp (A8FYR5; by sequence model)
- Shewanella sp. (strain ANA-3): pnp (A0KU01; by sequence model)
- Shewanella sp. (strain MR-4): pnp (Q0HLF6; by sequence model)
- Shewanella sp. (strain MR-7): pnp (Q0HXR0; by sequence model)
- Shewanella sp. (strain W3-18-1): pnp (A1RGY0; by sequence model)
- Shewanella woodyi (strain ATCC 51908 / MS32): pnp (B1KRQ5; by sequence model)
- Shigella boydii serotype 18 (strain CDC 3083-94 / BS512): pnp (B2U211; by sequence model)
- Shigella boydii serotype 4 (strain Sb227): pnp (Q31W43; by sequence model)
- Shigella dysenteriae serotype 1 (strain Sd197): pnp (Q32BG9; by sequence model)
- Shigella flexneri: pnp (Q83JG0; by sequence model)
- Shigella flexneri serotype 5b (strain 8401): pnp (Q0T0B7; by sequence model)
- Shigella sonnei (strain Ss046): pnp (Q3YX77; by sequence model)
- Shouchella clausii (strain KSM-K16) (Alkalihalobacillus clausii): pnp (Q5WFU8; by sequence model)
- Sinorhizobium fredii (strain NBRC 101917 / NGR234): pnp (C3MC71; by sequence model)
- Sinorhizobium medicae (strain WSM419) (Ensifer medicae): pnp (A6UF34; by sequence model)
- Sodalis glossinidius (strain morsitans): pnp (Q2NW19; by sequence model)
- Solibacter usitatus (strain Ellin6076): pnp (Q01NW3; by sequence model)
- Sorangium cellulosum (strain So ce56) (Polyangium cellulosum (strain So ce56)): pnp (A9F8Z2; by sequence model)
- Sphingopyxis alaskensis (strain DSM 13593 / LMG 18877 / RB2256) (Sphingomonas alaskensis): pnp (Q1GVQ8; by sequence model)
- Spiroplasma citri: pnp (Q14LB9; by sequence model)
- Staphylococcus aureus (strain COL): pnp (Q5HGF7; by sequence model)
- Staphylococcus aureus (strain JH1): pnp (A6U193; by sequence model)
- Staphylococcus aureus (strain JH9): pnp (A5ISF8; by sequence model)
- Staphylococcus aureus (strain MRSA252): pnp (Q6GHG1; by sequence model)
- Staphylococcus aureus (strain MSSA476): pnp (Q6G9T9; by sequence model)
- Staphylococcus aureus (strain MW2): pnp (Q8NWY9; by sequence model)
- Staphylococcus aureus (strain Mu3 / ATCC 700698): pnp (A7X1Q8; by sequence model)
- Staphylococcus aureus (strain Mu50 / ATCC 700699): pnp (Q99UJ8; by sequence model)
- Staphylococcus aureus (strain N315): pnp (Q7A5X7; by sequence model)
- Staphylococcus aureus (strain NCTC 8325 / PS 47): pnp (Q2FZ20; by sequence model)
- Staphylococcus aureus (strain Newman): pnp (A6QGH3; by sequence model)
- Staphylococcus aureus (strain USA300 / TCH1516): pnp (A8Z3V4; by sequence model)
- Staphylococcus aureus (strain USA300): pnp (Q2FHG4; by sequence model)
- Staphylococcus aureus (strain bovine RF122 / ET3-1): pnp (Q2YXP2; by sequence model)
- Staphylococcus carnosus (strain TM300): pnp (B9DPE0; by sequence model)
- Staphylococcus epidermidis (strain ATCC 12228 / FDA PCI 1200): pnp (Q8CST1; by sequence model)
- Staphylococcus epidermidis (strain ATCC 35984 / DSM 28319 / BCRC 17069 / CCUG 31568 / BM 3577 / RP62A): pnp (Q5HPR7; by sequence model)
- Staphylococcus haemolyticus (strain JCSC1435): pnp (Q4L5X7; by sequence model)
- Staphylococcus saprophyticus subsp. saprophyticus (strain ATCC 15305 / DSM 20229 / NCIMB 8711 / NCTC 7292 / S-41): pnp (Q49X62; by sequence model)
- Stenotrophomonas maltophilia (strain K279a): pnp (B2FN86; by sequence model)
- Stenotrophomonas maltophilia (strain R551-3): pnp (B4SQR6; by sequence model)
- Streptococcus agalactiae serotype III (strain NEM316): pnp (Q8E7F6; by sequence model)
- Streptococcus agalactiae serotype Ia (strain ATCC 27591 / A909 / CDC SS700): pnp (Q3K3G9; by sequence model)
- Streptococcus agalactiae serotype V (strain ATCC BAA-611 / 2603 V/R): pnp (Q8E1Z8; by sequence model)
- Streptococcus equi subsp. equi (strain 4047): pnp (C0M913; by sequence model)
- Streptococcus equi subsp. zooepidemicus (strain H70): pnp (C0MFB1; by sequence model)
- Streptococcus equi subsp. zooepidemicus (strain MGCS10565): pnp (B4U573; by sequence model)
- Streptococcus gordonii (strain Challis / ATCC 35105 / BCRC 15272 / CH1 / DL1 / V288): pnp (A8AV53; by sequence model)
- Streptococcus mutans serotype c (strain ATCC 700610 / UA159): pnp (Q8DWB2; by sequence model)
- Streptococcus pneumoniae (strain 70585): pnp (C1C5V9; by sequence model)
- Streptococcus pneumoniae (strain ATCC 700669 / Spain 23F-1): pnp (B8ZMC0; by sequence model)
- Streptococcus pneumoniae (strain ATCC BAA-255 / R6): pnp (Q8DQT0; by sequence model)
- Streptococcus pneumoniae (strain CGSP14): pnp (B2IMQ9; by sequence model)
- Streptococcus pneumoniae (strain Hungary19A-6): pnp (B1IAA9; by sequence model)
- Streptococcus pneumoniae (strain JJA): pnp (C1CCW4; by sequence model)
- Streptococcus pneumoniae (strain Taiwan19F-14): pnp (C1CQ76; by sequence model)
- Streptococcus pneumoniae serotype 19F (strain G54): pnp (B5E2A0; by sequence model)
- Streptococcus pneumoniae serotype 2 (strain D39 / NCTC 7466): pnp (Q04LT4; by sequence model)
- Streptococcus pneumoniae serotype 4 (strain ATCC BAA-334 / TIGR4): pnp (Q97S28; by sequence model)
- Streptococcus pyogenes serotype M1: pnp (Q99XZ5; by sequence model)
- Streptococcus pyogenes serotype M12 (strain MGAS2096): pnp (Q1J9S6; by sequence model)
- Streptococcus pyogenes serotype M12 (strain MGAS9429): pnp (Q1JJX5; by sequence model)
- Streptococcus pyogenes serotype M18 (strain MGAS8232): pnp (Q8NZC6; by sequence model)
- Streptococcus pyogenes serotype M2 (strain MGAS10270): pnp (Q1JEW6; by sequence model)
- Streptococcus pyogenes serotype M28 (strain MGAS6180): pnp (Q48RA2; by sequence model)
- Streptococcus pyogenes serotype M3 (strain ATCC BAA-595 / MGAS315): pnp (P0DD12; by sequence model)
- Streptococcus pyogenes serotype M3 (strain SSI-1): pnp (P0DD13; by sequence model)
- Streptococcus pyogenes serotype M4 (strain MGAS10750): pnp (Q1J4N2; by sequence model)
- Streptococcus pyogenes serotype M49 (strain NZ131): pnp (B5XIK4; by sequence model)
- Streptococcus pyogenes serotype M5 (strain Manfredo): pnp (A2RGH2; by sequence model)
- Streptococcus pyogenes serotype M6 (strain ATCC BAA-946 / MGAS10394): pnp (Q5X9W0; by sequence model)
- Streptococcus sanguinis (strain SK36): pnp (A3CQG6; by sequence model)
- Streptococcus suis (strain 05ZYH33): pnp (A4VXQ4; by sequence model)
- Streptococcus suis (strain 98HAH33): pnp (A4W401; by sequence model)
- Streptococcus thermophilus (strain ATCC BAA-250 / LMG 18311): pnp (Q5M6F9; by sequence model)
- Streptococcus thermophilus (strain ATCC BAA-491 / LMD-9): pnp (Q03MV9; by sequence model)
- Streptococcus thermophilus (strain CNRZ 1066): pnp (Q5M1W9; by sequence model)
- Streptococcus uberis (strain ATCC BAA-854 / 0140J): pnp (B9DTE3; by sequence model)
- Streptomyces antibioticus: pnp (Q53597; by sequence model)
- Streptomyces avermitilis (strain ATCC 31267 / DSM 46492 / JCM 5070 / NBRC 14893 / NCIMB 12804 / NRRL 8165 / MA-4680): pnp (Q82K80; by sequence model)
- Streptomyces coelicolor (strain ATCC BAA-471 / A3(2) / M145): pnp (Q8CJQ6; by sequence model)
- Streptomyces griseus subsp. griseus (strain JCM 4626 / CBS 651.72 / NBRC 13350 / KCC S-0626 / ISP 5235): pnp (B1VXZ6; by sequence model)
- Stutzerimonas stutzeri (strain A1501) (Pseudomonas stutzeri): pnp (A4VPN6; by sequence model)
- Sulfurihydrogenibium azorense (strain DSM 15241 / OCM 825 / Az-Fu1): pnp (C1DTW6; by sequence model)
- Sulfurihydrogenibium sp. (strain YO3AOP1): pnp (B2V900; by sequence model)
- Sulfurimonas denitrificans (strain ATCC 33889 / DSM 1251) (Thiomicrospira denitrificans (strain ATCC 33889 / DSM 1251)): pnp (Q30TH2; by sequence model)
- Sulfurovum sp. (strain NBC37-1): pnp (A6QBH4; by sequence model)
- Symbiobacterium thermophilum (strain DSM 24528 / JCM 14929 / IAM 14863 / T): pnp (Q67P77; by sequence model)
- Synechococcus elongatus (strain ATCC 33912 / PCC 7942 / FACHB-805) (Anacystis nidulans R2): pnp (Q31KE9; by sequence model)
- Synechococcus sp. (strain ATCC 27144 / PCC 6301 / SAUG 1402/1) (Anacystis nidulans): pnp (Q5N1G4; by sequence model)
- Synechococcus sp. (strain CC9311): pnp (Q0I8D2; by sequence model)
- Synechococcus sp. (strain CC9605): pnp (Q3AM38; by sequence model)
- Synechococcus sp. (strain CC9902): pnp (Q3AV44; by sequence model)
- Synechococcus sp. (strain JA-2-3B'a(2-13)) (Cyanobacteria bacterium Yellowstone B-Prime): pnp (Q2JLJ5; by sequence model)
- Synechococcus sp. (strain JA-3-3Ab) (Cyanobacteria bacterium Yellowstone A-Prime): pnp (Q2JQF4; by sequence model)
- Synechococcus sp. (strain RCC307): pnp (A5GRD7; by sequence model)
- Synechococcus sp. (strain WH7803): pnp (A5GN19; by sequence model)
- Synechocystis sp. (strain ATCC 27184 / PCC 6803 / Kazusa): pnp (P72659; by sequence model)
- Syntrophobacter fumaroxidans (strain DSM 10017 / MPOB): pnp (A0LHM4; by sequence model)
- Syntrophomonas wolfei subsp. wolfei (strain DSM 2245B / Goettingen): pnp (Q0AYI2; by sequence model)
- Syntrophotalea carbinolica (strain DSM 2380 / NBRC 103641 / GraBd1) (Pelobacter carbinolicus): pnp (Q3A4A1; by sequence model)
- Syntrophus aciditrophicus (strain SB): pnp (Q2LWT4; by sequence model)
- Teredinibacter turnerae (strain ATCC 39867 / T7901): pnp (C5BPV5; by sequence model)
- Thermoanaerobacter pseudethanolicus (strain ATCC 33223 / 39E) (Clostridium thermohydrosulfuricum): pnp (B0K9P4; by sequence model)
- Thermoanaerobacter sp. (strain X514): pnp (B0K1D0; by sequence model)
- Thermobifida fusca (strain YX): pnp (Q47RU5; by sequence model)
- Thermodesulfovibrio yellowstonii (strain ATCC 51303 / DSM 11347 / YP87): pnp (B5YHN2; by sequence model)
- Thermomicrobium roseum (strain ATCC 27502 / DSM 5159 / P-2): pnp (B9KYR9; by sequence model)
- Thermosipho africanus (strain TCF52B): pnp (B7IE23; by sequence model)
- Thermosipho melanesiensis (strain DSM 12029 / CIP 104789 / BI429): pnp (A6LNF5; by sequence model)
- Thermosynechococcus vestitus (strain NIES-2133 / IAM M-273 / BP-1): pnp (Q8DGW9; by sequence model)
- Thermotoga maritima (strain ATCC 43589 / DSM 3109 / JCM 10099 / NBRC 100826 / MSB8): pnp (Q9X166; by sequence model)
- Thermotoga neapolitana (strain ATCC 49049 / DSM 4359 / NBRC 107923 / NS-E): pnp (B9K8Y9; by sequence model)
- Thermotoga petrophila (strain ATCC BAA-488 / DSM 13995 / JCM 10881 / RKU-1): pnp (A5IMM8; by sequence model)
- Thermotoga sp. (strain RQ2): pnp (B1LBY0; by sequence model)
- Thermus thermophilus: pnp (Q9ZAE1; by sequence model)
- Thermus thermophilus (strain ATCC 27634 / DSM 579 / HB8): pnp (Q5SJ75; by sequence model)
- Thermus thermophilus (strain ATCC BAA-163 / DSM 7039 / HB27): pnp (Q72JJ8; by sequence model)
- Thioalkalivibrio sulfidiphilus (strain HL-EbGR7): pnp (B8GP06; by sequence model)
- Thiobacillus denitrificans (strain ATCC 25259 / T1): pnp (Q3SKX5; by sequence model)
- Tolumonas auensis (strain DSM 9187 / NBRC 110442 / TA 4): pnp (C4L8X0; by sequence model)
- Treponema denticola (strain ATCC 35405 / DSM 14222 / CIP 103919 / JCM 8153 / KCTC 15104): pnp (Q73NW1; by sequence model)
- Treponema pallidum (strain DSM 117211 / Nichols): pnp (O83856; by sequence model)
- Treponema pallidum subsp. pallidum (strain SS14): pnp (B2S4C3; by sequence model)
- Trichlorobacter lovleyi (strain ATCC BAA-1151 / DSM 17278 / SZ) (Geobacter lovleyi): pnp (B3EAF2; by sequence model)
- Trichodesmium erythraeum (strain IMS101): pnp (Q115K2; by sequence model)
- Trichormus variabilis (strain ATCC 29413 / PCC 7937) (Anabaena variabilis): pnp (Q3M7Z9; by sequence model)
- Tropheryma whipplei (strain TW08/27) (Whipple's bacillus): pnp (Q820Y9; by sequence model)
- Tropheryma whipplei (strain Twist) (Whipple's bacillus): pnp (Q83G94; by sequence model)
- Variovorax paradoxus (strain S110): pnp (C5CT24; by sequence model)
- Verminephrobacter eiseniae (strain EF01-2): pnp (A1WLP8; by sequence model)
- Vesicomyosocius okutanii subsp. Calyptogena okutanii (strain HA): pnp (A5CWW8; by sequence model)
- Vibrio atlanticus (strain LGP32) (Vibrio splendidus (strain Mel32)): pnp (B7VJH3; by sequence model)
- Vibrio campbellii (strain ATCC BAA-1116): pnp (A7MZI2; by sequence model)
- Vibrio cholerae serotype O1 (strain ATCC 39315 / El Tor Inaba N16961): pnp (Q9KU76; by sequence model)
- Vibrio cholerae serotype O1 (strain ATCC 39541 / Classical Ogawa 395 / O395): pnp (A5F913; by sequence model)
- Vibrio cholerae serotype O1 (strain M66-2): pnp (C3LSQ2; by sequence model)
- Vibrio parahaemolyticus serotype O3:K6 (strain RIMD 2210633): pnp (Q87M06; by sequence model)
- Vibrio vulnificus (strain CMCP6): pnp (Q8DBU9; by sequence model)
- Vibrio vulnificus (strain YJ016): pnp (Q7MI20; by sequence model)
- Wigglesworthia glossinidia brevipalpis: pnp (Q8D2Y0; by sequence model)
- Wolbachia pipientis subsp. Culex pipiens (strain wPip): pnp (B3CM21; by sequence model)
- Wolbachia pipientis wMel: pnp (Q73GN4; by sequence model)
- Wolbachia sp. subsp. Brugia malayi (strain TRS): pnp (Q5GTR3; by sequence model)
- Wolbachia sp. subsp. Drosophila simulans (strain wRi): pnp (C0R3T4; by sequence model)
- Wolinella succinogenes (strain ATCC 29543 / DSM 1740 / CCUG 13145 / JCM 31913 / LMG 7466 / NCTC 11488 / FDC 602W) (Vibrio succinogenes): pnp (Q7M9I4; by sequence model)
- Xanthobacter versatilis: pnp (A7IC03; by sequence model)
- Xanthomonas campestris pv. campestris (strain 8004): pnp (Q4UW98; by sequence model)
- Xanthomonas campestris pv. campestris (strain ATCC 33913 / DSM 3586 / NCPPB 528 / LMG 568 / P 25): pnp (Q8P7V1; by sequence model)
- Xanthomonas campestris pv. campestris (strain B100): pnp (B0RRB8; by sequence model)
- Xanthomonas citri pv. citri (strain 306): pnp (Q8PJ59; by sequence model)
- Xanthomonas euvesicatoria pv. vesicatoria (strain 85-10) (Xanthomonas campestris pv. vesicatoria): pnp (Q3BRP9; by sequence model)
- Xanthomonas oryzae pv. oryzae (strain KACC10331 / KXO85): pnp (Q5GXV3; by sequence model)
- Xanthomonas oryzae pv. oryzae (strain MAFF 311018): pnp (Q2P0X5; by sequence model)
- Xanthomonas oryzae pv. oryzae (strain PXO99A): pnp (B2SVJ9; by sequence model)
- Xylella fastidiosa (strain 9a5c): pnp (Q9PGQ9; by sequence model)
- Xylella fastidiosa (strain M12): pnp (B0U1R2; by sequence model)
- Xylella fastidiosa (strain M23): pnp (B2I730; by sequence model)
- Xylella fastidiosa (strain Temecula1 / ATCC 700964): pnp (Q87EV0; by sequence model)
- Yersinia enterocolitica: pnp (O34275; by sequence model)
- Yersinia enterocolitica serotype O:8 / biotype 1B (strain NCTC 13174 / 8081): pnp (A1JIX3; by sequence model)
- Yersinia pestis: pnp (Q0WBF9; by sequence model)
- Yersinia pestis (strain Pestoides F): pnp (A4TQU4; by sequence model)
- Yersinia pestis bv. Antiqua (strain Angola): pnp (A9R5A9; by sequence model)
- Yersinia pestis bv. Antiqua (strain Antiqua): pnp (Q1C3L8; by sequence model)
- Yersinia pestis bv. Antiqua (strain Nepal516): pnp (Q1CM51; by sequence model)
- Yersinia pseudotuberculosis serotype I (strain IP32953): pnp (Q66F56; by sequence model)
- Yersinia pseudotuberculosis serotype IB (strain PB1/+): pnp (B2K2Q9; by sequence model)
- Yersinia pseudotuberculosis serotype O:1b (strain IP 31758): pnp (A7FMR8; by sequence model)
- Yersinia pseudotuberculosis serotype O:3 (strain YPIII): pnp (B1JLX6; by sequence model)
- Zymomonas mobilis subsp. mobilis (strain ATCC 31821 / ZM4 / CP4): pnp (Q5NQ32; by sequence model)

Literature: PMID:13438894, PMID:14481058

Enzyme classification: EC 2.7.7.8, polyribonucleotide nucleotidyltransferase
Gene Ontology function: GO:0004654 polyribonucleotide nucleotidyltransferase activity
Cross-references: EcoCyc 2.7.7.8-RXN; MetaCyc 2.7.7.8-RXN; KEGG R07282
Rhea entry RHEA:22096. (part 2 of 2)
